Organism: Homo sapiens
Location: Endoplasmic reticulum lumen
General function: Involved in calcium ion binding
Specific function: Molecular calcium-binding chaperone promoting folding, oligomeric assembly and quality control in the ER via the calreticulin/calnexin cycle. This lectin may interact transiently with almost all of the monoglucosylated glycoproteins that are synthesized in the ER
Domains: Calreticulin (PF00262)

Associated metabolites:
Calcium

Gene Ontology:
Component: endoplasmic reticulum; organelle; membrane-bounded organelle; intracellular membrane-bounded organelle
Function: unfolded protein binding; calcium ion binding; ion binding; protein binding; binding; metal ion binding; cation binding
Process: metabolic process; macromolecule metabolic process; protein metabolic process; cellular protein metabolic process; protein folding

References:
PMID 14702039, PMID 15489334, PMID 12384296

Protein: Calreticulin-3 (gene CALR3, UniProt Q96L12, HMDBP07532, locus 19p13.11); also called Calreticulin-2